cypermethrin (part 2 of 2)
Mus musculus, Comparative Toxicogenomics Database, MeSH C017160

- Sodium Selenite inhibits the reaction [cypermethrin results in decreased expression of SOCS2 mRNA] (PMID 31659573)
- [cypermethrin co-treated with Chlorpyrifos] results in decreased activity of SOD1 protein (PMID 15991261)
- Plant Extracts inhibits the reaction [[cypermethrin co-treated with Chlorpyrifos] results in decreased activity of SOD1 protein] (PMID 15991261)
- [cypermethrin results in decreased susceptibility to Dihydrotestosterone] which results in decreased phosphorylation of SRC protein (PMID 30974244)
- 1,2-bis(2-aminophenoxy)ethane N,N,N',N'-tetraacetic acid acetoxymethyl ester inhibits the reaction [cypermethrin results in increased expression of STAR mRNA] (PMID 28731686, 35931855)
- Egtazic Acid inhibits the reaction [cypermethrin results in increased expression of STAR mRNA] (PMID 28731686, 35931855)
- Nimodipine inhibits the reaction [cypermethrin results in increased expression of STAR mRNA] (PMID 28731686, 35931855)
- Sodium Selenite inhibits the reaction [cypermethrin results in decreased expression of STAT4 mRNA] (PMID 31659573)
- cypermethrin inhibits the reaction [Lipopolysaccharides results in increased expression of TNF mRNA] (PMID 29471534)

Effects on cell and tissue processes:
- cypermethrin affects adult behavior (PMID 29020013)
- cypermethrin results in increased apoptotic process, in Germ Cells (PMID 24810582)
- cypermethrin results in increased apoptotic process, in Embryonic Stem Cells, Cell Line (PMID 32214279)
- cypermethrin results in increased apoptotic process, in NIH 3T3 Cells (PMID 32214279)
- cypermethrin results in increased apoptotic process, in Neurons, Cells, Cultured (PMID 31907151)
- cypermethrin results in increased apoptotic process, in Ovary (PMID 35031408)
- cypermethrin results in increased apoptotic process, in Hippocampus, Cell Line (PMID 34714723)
- 1,2-bis(2-aminophenoxy)ethane N,N,N',N'-tetraacetic acid acetoxymethyl ester inhibits the reaction [[cypermethrin affects calcium ion homeostasis] which results in increased abundance of Calcium], in Ovary (PMID 35931855)
- cypermethrin affects calcium ion homeostasis, in Ovary (PMID 35931855)
- [cypermethrin affects calcium ion homeostasis] which results in increased abundance of Calcium, in Ovary (PMID 35931855)
- Egtazic Acid inhibits the reaction [[cypermethrin affects calcium ion homeostasis] which results in increased abundance of Calcium], in Ovary (PMID 35931855)
- Nimodipine inhibits the reaction [[cypermethrin affects calcium ion homeostasis] which results in increased abundance of Calcium], in Ovary (PMID 35931855)
- 4,6-dimorpholino-N-(4-nitrophenyl)-1,3,5-triazin-2-amine inhibits the reaction [cypermethrin results in decreased cell population proliferation], in Endometrium (PMID 37011868)
- [cypermethrin affects decidualization] which results in decreased cell population proliferation, in Uterus, Endometrium, Stromal Cells (PMID 36116546)
- cypermethrin results in decreased cell population proliferation, in Endometrium (PMID 37011868)
- cypermethrin results in decreased cell population proliferation, in Ovary (PMID 35031408)
- [cypermethrin results in decreased cell population proliferation] which results in decreased expression of PCNA protein, in Ovary (PMID 35031408)
- Sirolimus promotes the reaction [cypermethrin results in decreased cell population proliferation], in Endometrium (PMID 37011868)
- cypermethrin results in decreased cellular calcium ion homeostasis, in Gonadotrophs, Cell Line (PMID 29149324)
- cypermethrin results in decreased cellular metabolic process, in Embryonic Stem Cells, Cell Line (PMID 32214279)
- cypermethrin results in decreased cellular metabolic process, in NIH 3T3 Cells (PMID 32214279)
- cypermethrin results in decreased cellular metabolic process, in Neurons, Cells, Cultured (PMID 31907151)
- cypermethrin results in decreased cellular metabolic process, in Leydig Cells, Cell Line (PMID 34794910)
- cypermethrin results in decreased cellular metabolic process, in Hippocampus, Cell Line (PMID 34714723)
- cypermethrin results in decreased cholesterol homeostasis, in Liver (PMID 31659573)
- [cypermethrin results in decreased cholesterol homeostasis] which results in increased abundance of Cholesterol, in Liver (PMID 31659573)
- Sodium Selenite affects the reaction [cypermethrin results in decreased cholesterol homeostasis], in Liver (PMID 31659573)
- Sodium Selenite affects the reaction [[cypermethrin results in decreased cholesterol homeostasis] which results in increased abundance of Cholesterol], in Liver (PMID 31659573)
- cypermethrin results in increased collagen biosynthetic process, in Placenta (PMID 40517329)
- cypermethrin results in decreased cysteine-type endopeptidase activity, in Brain, Neural Stem Cells, Cell Line, Tumor (PMID 38040083)
- cypermethrin affects decidualization, in Uterus (PMID 36116546)
- cypermethrin inhibits the reaction [Corn Oil results in increased decidualization], in Uterus (PMID 36116546)
- cypermethrin results in decreased embryo development, in Embryo, Mammalian (PMID 40517329)
- 4,6-dimorpholino-N-(4-nitrophenyl)-1,3,5-triazin-2-amine inhibits the reaction [cypermethrin results in decreased embryo implantation], in Embryo, Mammalian (PMID 37011868)
- cypermethrin results in decreased embryo implantation, in Uterus (PMID 29253587)
- cypermethrin results in decreased embryo implantation, in Embryo, Mammalian (PMID 36116546, 37011868)
- [cypermethrin results in decreased tissue remodeling] which results in decreased embryo implantation, in Endometrium (PMID 37011868)
- Sirolimus promotes the reaction [cypermethrin results in decreased embryo implantation], in Embryo, Mammalian (PMID 37011868)
- cypermethrin results in increased estrogen biosynthetic process, in Serum (PMID 29253587)
- cypermethrin affects estrogen metabolic process, in Serum (PMID 35031408, 36116546)
- [cypermethrin affects estrogen metabolic process] which results in decreased abundance of Estradiol, in Serum (PMID 35031408)
- [cypermethrin affects estrogen metabolic process] which results in increased abundance of Estradiol, in Serum (PMID 36116546)
- 1,2-bis(2-aminophenoxy)ethane N,N,N',N'-tetraacetic acid acetoxymethyl ester inhibits the reaction [[cypermethrin results in increased estrogen secretion] which results in increased secretion of Estradiol], in Ovary (PMID 35931855)
- cypermethrin results in increased estrogen secretion, in Serum (PMID 35931855)
- cypermethrin results in increased estrogen secretion, in Ovary (PMID 35931855)
- [cypermethrin results in increased estrogen secretion] which results in increased secretion of Estradiol, in Serum (PMID 35931855)
- [cypermethrin results in increased estrogen secretion] which results in increased secretion of Estradiol, in Ovary (PMID 35931855)
- Egtazic Acid inhibits the reaction [[cypermethrin results in increased estrogen secretion] which results in increased secretion of Estradiol], in Ovary (PMID 35931855)
- Nimodipine inhibits the reaction [[cypermethrin results in increased estrogen secretion] which results in increased secretion of Estradiol], in Ovary (PMID 35931855)
- cypermethrin results in decreased female germ-line cyst formation, in Corpus Luteum (PMID 35031408)
- cypermethrin results in decreased forebrain development, in Prosencephalon (PMID 40517329)
- [cypermethrin results in increased negative regulation of mitotic cell cycle] which results in decreased G0 to G1 transition, in Embryonic Stem Cells, Cell Line (PMID 32214279)
- [cypermethrin results in increased negative regulation of mitotic cell cycle] which results in increased G0 to G1 transition, in NIH 3T3 Cells (PMID 32214279)
- [cypermethrin results in increased negative regulation of mitotic cell cycle] which results in increased G2/M transition of mitotic cell cycle, in Embryonic Stem Cells, Cell Line (PMID 32214279)
- cypermethrin affects gonadotropin secretion, in Serum (PMID 35931855)
- [cypermethrin co-treated with Chlorpyrifos co-treated with profenofos] results in decreased hematopoietic stem cell proliferation, in Bone Marrow Cells (PMID 21987380)
- [[[[cypermethrin results in decreased expression of MIR155 mRNA] which results in increased expression of BCL6 mRNA] which results in decreased expression of MAP2K4 protein] which results in decreased JNK cascade] which affects macrophage activation, in RAW 264.7 Cells (PMID 29471534)
- [[[[cypermethrin results in decreased expression of MIR155 mRNA] which results in increased expression of BCL6 mRNA] which results in decreased expression of MAP2K4 protein] which results in decreased JNK cascade] which affects macrophage differentiation, in RAW 264.7 Cells (PMID 29471534)
- cypermethrin results in decreased labyrinthine layer morphogenesis, in Placenta (PMID 40517329)
- cypermethrin results in increased lipid oxidation, in Liver (PMID 31659573)
- [cypermethrin results in increased lipid oxidation] which results in increased abundance of Malondialdehyde, in Liver (PMID 31659573)
- Sodium Selenite affects the reaction [cypermethrin results in increased lipid oxidation], in Liver (PMID 31659573)
- Sodium Selenite affects the reaction [[cypermethrin results in increased lipid oxidation] which results in increased abundance of Malondialdehyde], in Liver (PMID 31659573)
- cypermethrin results in increased male sex differentiation, in Genitalia, Male (PMID 28731686)
- cypermethrin results in decreased maternal behavior (PMID 29020013)
- cypermethrin results in decreased maternal placenta development, in Placenta (PMID 38582279)
- cypermethrin results in decreased microglia development, in Prosencephalon, Microglia (PMID 40517329)
- [cypermethrin results in increased negative regulation of mitotic cell cycle] which results in decreased mitotic G2 phase, in NIH 3T3 Cells (PMID 32214279)
- [cypermethrin results in increased negative regulation of mitotic cell cycle] which results in decreased mitotic S phase, in NIH 3T3 Cells (PMID 32214279)
- cypermethrin affects negative gravitaxis (PMID 29020013)
- cypermethrin results in increased negative regulation of calcium-dependent ATPase activity, in Gonadotrophs, Cell Line (PMID 29149324)
- Acetylcysteine inhibits the reaction [cypermethrin results in increased negative regulation of cell population proliferation], in RAW 264.7 Cells (PMID 29040392)
- cypermethrin results in increased negative regulation of cell population proliferation, in RAW 264.7 Cells (PMID 29040392)
- cypermethrin results in increased negative regulation of cell population proliferation, in Sertoli Cells, Cell Line (PMID 30974244)
- cypermethrin results in increased negative regulation of cytokine production, in RAW 264.7 Cells (PMID 29040392)
- cypermethrin results in increased negative regulation of embryonic development, in Embryo, Mammalian (PMID 38582279)
- cypermethrin results in increased negative regulation of mitochondrial membrane potential, in Brain, Neural Stem Cells, Cell Line, Tumor (PMID 38040083)
- [cypermethrin co-treated with Chlorpyrifos co-treated with profenofos] results in decreased negative regulation of mitotic cell cycle, in Bone Marrow Cells (PMID 21987380)
- cypermethrin results in increased negative regulation of mitotic cell cycle, in Embryonic Stem Cells, Cell Line (PMID 32214279)
- cypermethrin results in increased negative regulation of mitotic cell cycle, in NIH 3T3 Cells (PMID 32214279)
- cypermethrin results in increased negative regulation of multicellular organism growth, in Body Regions (PMID 29020013)
- cypermethrin results in increased negative regulation of phagocytosis, in RAW 264.7 Cells (PMID 29040392)
- cypermethrin results in increased negative regulation of prostaglandin biosynthetic process, in Sertoli Cells, Cell Line (PMID 26359731)
- cypermethrin results in increased negative regulation of superoxide dismutase activity, in Liver (PMID 31659573)
- Sodium Selenite affects the reaction [cypermethrin results in increased negative regulation of superoxide dismutase activity], in Liver (PMID 31659573)
- cypermethrin affects oocyte development, in Oocytes (PMID 35031408)
- [cypermethrin affects ovarian follicle development] which affects oocyte development, in Ovarian Follicle, Oocytes (PMID 35031408)
- cypermethrin affects ovarian follicle development, in Ovarian Follicle (PMID 35031408)
- 1,2-bis(2-aminophenoxy)ethane N,N,N',N'-tetraacetic acid acetoxymethyl ester inhibits the reaction [cypermethrin results in increased positive regulation of calcium ion transmembrane transport via high voltage-gated calcium channel], in Gonadotrophs, Cell Line (PMID 29149324)
- cypermethrin results in increased positive regulation of calcium ion transmembrane transport via high voltage-gated calcium channel, in Gonadotrophs, Cell Line (PMID 29149324)
- [cypermethrin results in increased positive regulation of calcium ion transmembrane transport via high voltage-gated calcium channel] which results in increased positive regulation of ERK1 and ERK2 cascade, in Gonadotrophs, Cell Line (PMID 29149324)
- Egtazic Acid inhibits the reaction [cypermethrin results in increased positive regulation of calcium ion transmembrane transport via high voltage-gated calcium channel], in Gonadotrophs, Cell Line (PMID 29149324)
- Nimodipine inhibits the reaction [cypermethrin results in increased positive regulation of calcium ion transmembrane transport via high voltage-gated calcium channel], in Gonadotrophs, Cell Line (PMID 29149324)
- cypermethrin results in increased positive regulation of cell migration, in Lung, Cell Line, Tumor (PMID 29471534)
- cypermethrin results in increased positive regulation of cell population proliferation, in Lung (PMID 28431163)
- cypermethrin inhibits the reaction [Lipopolysaccharides results in increased positive regulation of cytokine production], in RAW 264.7 Cells (PMID 29040392)
- 1,2-bis(2-aminophenoxy)ethane N,N,N',N'-tetraacetic acid acetoxymethyl ester inhibits the reaction [cypermethrin results in increased positive regulation of cytosolic calcium ion concentration], in Leydig Cells, Cells, Cultured (PMID 28731686)
- 1,2-bis(2-aminophenoxy)ethane N,N,N',N'-tetraacetic acid acetoxymethyl ester inhibits the reaction [cypermethrin results in increased positive regulation of cytosolic calcium ion concentration], in Pituitary Gland, Cells, Cultured (PMID 28731686)
- cypermethrin results in increased positive regulation of cytosolic calcium ion concentration, in Leydig Cells, Cells, Cultured (PMID 28731686)
- cypermethrin results in increased positive regulation of cytosolic calcium ion concentration, in Pituitary Gland, Cells, Cultured (PMID 28731686)
- Egtazic Acid inhibits the reaction [cypermethrin results in increased positive regulation of cytosolic calcium ion concentration], in Leydig Cells, Cells, Cultured (PMID 28731686)
- Egtazic Acid inhibits the reaction [cypermethrin results in increased positive regulation of cytosolic calcium ion concentration], in Pituitary Gland, Cells, Cultured (PMID 28731686)
- Nimodipine inhibits the reaction [cypermethrin results in increased positive regulation of cytosolic calcium ion concentration], in Leydig Cells, Cells, Cultured (PMID 28731686)
- Nimodipine inhibits the reaction [cypermethrin results in increased positive regulation of cytosolic calcium ion concentration], in Pituitary Gland, Cells, Cultured (PMID 28731686)
- 1,2-bis(2-aminophenoxy)ethane N,N,N',N'-tetraacetic acid acetoxymethyl ester inhibits the reaction [cypermethrin results in increased positive regulation of ERK1 and ERK2 cascade], in Gonadotrophs, Cell Line (PMID 29149324)
- 2-(2-chloro-4-iodophenylamino)-N-cyclopropylmethoxy-3,4-difluorobenzamide inhibits the reaction [cypermethrin results in increased positive regulation of ERK1 and ERK2 cascade], in Gonadotrophs, Cell Line (PMID 29149324)
- cypermethrin results in increased positive regulation of ERK1 and ERK2 cascade, in Gonadotrophs, Cell Line (PMID 29149324)
- Egtazic Acid inhibits the reaction [cypermethrin results in increased positive regulation of ERK1 and ERK2 cascade], in Gonadotrophs, Cell Line (PMID 29149324)
- Nimodipine inhibits the reaction [cypermethrin results in increased positive regulation of ERK1 and ERK2 cascade], in Gonadotrophs, Cell Line (PMID 29149324)
- cypermethrin results in increased positive regulation of follicle-stimulating hormone secretion, in Gonadotrophs, Cell Line (PMID 29149324)
- [Sodium Selenite affects the susceptibility to cypermethrin] which results in increased positive regulation of glutathione peroxidase activity, in Liver (PMID 31659573)
- Acetylcysteine inhibits the reaction [cypermethrin results in increased positive regulation of intrinsic apoptotic signaling pathway], in RAW 264.7 Cells (PMID 29040392)
- cypermethrin results in increased positive regulation of intrinsic apoptotic signaling pathway, in RAW 264.7 Cells (PMID 29040392)
- cypermethrin results in increased positive regulation of luteinizing hormone secretion, in Gonadotrophs, Cell Line (PMID 29149324)
- cypermethrin results in increased positive regulation of organ growth, in Testis (PMID 28731686)
- cypermethrin results in increased positive regulation of reactive oxygen species biosynthetic process, in RAW 264.7 Cells (PMID 29040392)
- 1,2-bis(2-aminophenoxy)ethane N,N,N',N'-tetraacetic acid acetoxymethyl ester inhibits the reaction [cypermethrin results in increased positive regulation of testosterone secretion], in Leydig Cells, Cells, Cultured (PMID 28731686)
- cypermethrin results in increased positive regulation of testosterone secretion, in Serum (PMID 28731686)
- cypermethrin results in increased positive regulation of testosterone secretion, in Leydig Cells, Cells, Cultured (PMID 28731686)
- Egtazic Acid inhibits the reaction [cypermethrin results in increased positive regulation of testosterone secretion], in Leydig Cells, Cells, Cultured (PMID 28731686)
- Nimodipine inhibits the reaction [cypermethrin results in increased positive regulation of testosterone secretion], in Leydig Cells, Cells, Cultured (PMID 28731686)
- cypermethrin results in decreased progesterone biosynthetic process, in Serum (PMID 29253587)
- cypermethrin affects progesterone metabolic process, in Serum (PMID 36116546)
- [cypermethrin affects progesterone metabolic process] which results in decreased abundance of Progesterone, in Serum (PMID 36116546)
- cypermethrin affects reactive oxygen species metabolic process, in NIH 3T3 Cells (PMID 32214279)
- cypermethrin affects reactive oxygen species metabolic process, in Embryonic Stem Cells, Cell Line (PMID 32214279)
- cypermethrin affects reactive oxygen species metabolic process, in Neurons, Cells, Cultured (PMID 31907151)
- [cypermethrin affects reactive oxygen species metabolic process] which results in increased abundance of Reactive Oxygen Species, in NIH 3T3 Cells (PMID 32214279)
- [cypermethrin affects reactive oxygen species metabolic process] which results in increased abundance of Reactive Oxygen Species, in Embryonic Stem Cells, Cell Line (PMID 32214279)
- [cypermethrin affects reactive oxygen species metabolic process] which results in increased abundance of Reactive Oxygen Species, in Neurons, Cells, Cultured (PMID 31907151)
- cypermethrin affects regulation of gene expression, in Prosencephalon (PMID 40517329)
- cypermethrin affects regulation of gene expression, in Placenta (PMID 40517329)
- cypermethrin affects regulation of transcription from RNA polymerase II promoter in response to oxidative stress, in RAW 264.7 Cells (PMID 29040392)
- cypermethrin results in increased release of sequestered calcium ion into cytosol by endoplasmic reticulum, in Gonadotrophs, Cell Line (PMID 29149324)
- cypermethrin results in decreased response to auditory stimulus (PMID 29020013)
- [cypermethrin results in decreased response to auditory stimulus] which results in decreased startle response (PMID 29020013)
- cypermethrin results in decreased response to psychosocial stress (PMID 29020013)
- cypermethrin results in decreased righting reflex (PMID 29020013)
- cypermethrin affects social behavior (PMID 29020013)
- [cypermethrin co-treated with Chlorpyrifos co-treated with profenofos] results in increased stress-induced premature senescence, in Bone Marrow Cells (PMID 21987380)
- cypermethrin affects testosterone biosynthetic process, in Serum (PMID 35031408)
- [cypermethrin affects testosterone biosynthetic process] which results in increased abundance of Testosterone, in Serum (PMID 35031408)
- cypermethrin results in increased testosterone biosynthetic process, in Testis (PMID 28731686)
- cypermethrin results in decreased tissue remodeling, in Endometrium (PMID 37011868)
- [cypermethrin results in decreased tissue remodeling] which results in decreased expression of LIF protein, in Endometrium (PMID 37011868)
- [cypermethrin results in decreased tissue remodeling] which results in decreased expression of MMP9 protein, in Endometrium (PMID 37011868)
- [Sodium Selenite affects the susceptibility to cypermethrin] which results in increased triglyceride homeostasis, in Liver (PMID 31659573)
- [[Sodium Selenite affects the susceptibility to cypermethrin] which results in increased triglyceride homeostasis] which results in decreased abundance of Triglycerides, in Liver (PMID 31659573)
